Organism: Homo sapiens

Regulation collected from pathway and interaction resources:
- E2F4 (Transcription factor E2F4) regulates transcription of [this gene product] [HTRIdb; PMID 17531812]
- Binding partners, no direction known: ARL6IP1 [HuRI, IntAct; PMID 25416956, 32296183]; RABAC1 [HuRI, IntAct; PMID 25416956, 32296183]

Intercellular roles and location: intracellular, plasma membrane

Target: SNX11
Identifier: Q9Y5W9
Protein name: Sorting nexin-11